Abl interactor 1 (gene ABI1, UniProt Q8IZP0, HMDBP11450, locus 10p11.2); also called Abelson interactor 1, Abi-1, Abl-binding protein 4, AblBP4, Eps8 SH3 domain-binding protein, Eps8-binding protein, Nap1-binding protein, Nap1BP, Spectrin SH3 domain-binding protein 1, e3B1

Organism: Homo sapiens
Location: Nucleus; Cytoplasm; Cytoplasm; cytoskeleton; Cell junction; synapse; Cell projection; Cell projection; Cell projection; lamellipodium; growth cone; synaptosome; filopodium
General function: Transcription
Specific function: May act in negative regulation of cell growth and transformation by interacting with nonreceptor tyrosine kinases ABL1 and/or ABL2. May play a role in regulation of EGF-induced Erk pathway activation. Involved in cytoskeletal reorganization and EGFR signaling. Together with EPS8 participates in transduction of signals from Ras to Rac. In vitro, a trimeric complex of ABI1, EPS8 and SOS1 exhibits Rac specific guanine nucleotide exchange factor (GEF) activity and ABI1 seems to act as an adapter in the complex. Regulates ABL1/c-Abl-mediated phosphorylation of MENA. Recruits WASF1 to lamellipodia and there seems to regulate WASF1 protein level
Domains: SH3_1 (PF00018), Abi_HHR (PF07815)

Associated metabolites:
Guanosine triphosphate; Guanosine diphosphate; Guanosine monophosphate

Gene Ontology:
Component: cell part; intracellular part; cytoplasm

References:
PMID 15489334, PMID 18669648, PMID 18691976, PMID 19369195, PMID 17081983, PMID 18187866, PMID 18088087, PMID 15164054, PMID 18083107, PMID 12665801, PMID 19534553, PMID 17389395, PMID 12522270, PMID 9694699, PMID 9010225, PMID 9593709, PMID 11418237, PMID 12681507, PMID 11003655